Thiamin acetic acid (cpd01852) in ModelSEED biochemistry

formula C12H14N4O2S, charge 0, mass 278.0; SMILES Cc1ncc(C[n+]2csc(CC(=O)[O-])c2C)c(N)n1; InChIKey QNGQHEBFAUOYHC-UHFFFAOYSA-N

Synonyms: 3-(2'-methyl-4'-amino-5'-pyrimidylmethyl)-4-methylthiazole-5-acetate; Thiamine acetic acid; thiamin acetate; thiamine acetate; thiamine acetic acid; {3-[(4-amino-2-methylpyrimidin-5-yl)methyl]-4-methyl-1,3-thiazol-3-ium-5-yl}acetate

KEGG C02892; MetaCyc CPD-7101; ChEBI 58438

Formed in:
- H2O + O2 + Thiamine aldehyde => H2O2 + H+ + Thiamin acetic acid (rxn00052, EC 1.1.3.23)
- H2O + 2 O2 + Thiamin => 2 H2O2 + H+ + Thiamin acetic acid (rxn01536, EC 1.1.3.23)